Candidate Homo sapiens genes, from OCR of the figure and alias matching: DCP2, MGP, EIF4E

Caption: A testable model for the modulating role of Dcs1 in the yeast stress response. Increases in yeast growth rate, or stress conditions, can accelerate mRNA turnover, thus increasing the rate of generation of mRNA turnover products, including m7G-oligoribonucleotides, m7GDP and other m7G-derivatives. In the 5′→3′ pathway, decapping of deadenylated but capped mRNA yields m7GDP, which is a substrate of Dcs1. In the 3′→5′ pathway, m7G-oligoribonucleotides are the final products of exosome-catalysed degradation. Where there is a reduction in the activity of Dcs1 (and more markedly where Dcs2 activity is also reduced), m7G-oligoribonucleotides and m7GDP levels increase and compete with capped mRNA for eIF4F and thereby inhibit translation initiation. In our experiments, we studied the extreme case where DCS1 and/or DCS2 were disrupted. Due to this inhibition, or possibly via an alternative stimulatory route, cAMP-PKA-mediated activation of STRE-promoters occurs, inducing a stressed state. Dashed arrows represent pathways that generate strong inhibitors of translation. Dotted arrows indicate potential stimulatory routes for STRE-dependent transcriptional activation, with the cAMP-PKA pathway providing one such route. In the latter case, inhibition of cAMP-PKA activity has to be repressed in order for transcription to be stimulated.
Paper: The ‘scavenger’ m7GpppX pyrophosphatase activity of Dcs1 modulates nutrient-induced responses in yeast. Naglis Malys, et al. Nucleic Acids Res. 2004;32(12):3590-3600. PMC484174, F8
Pathway figure: A testable model for the modulating role of Dcs1 in the yeast stress response
